Compound: Gibberellin A4
KEGG compound C11864

Properties:
Formula: C19H24O5
Exact mass: 332.1624
Mol weight: 332.39

Reactions:
Gibberellin A36 <=> Gibberellin A4 + CO2 (R06327)
Gibberellin A9 + 2-Oxoglutarate + Oxygen <=> Gibberellin A4 + Succinate + CO2 (R06336, EC 1.14.11.15)
Gibberellin A4 + 2-Oxoglutarate + Oxygen <=> Gibberellin A34 + Succinate + CO2 (R06338, EC 1.14.11.13)
Gibberellin A4 <=> Gibberellin A7 (R06617)
Gibberellin A4 <=> Gibberellin A1 (R06619)
S-Adenosyl-L-methionine + Gibberellin A4 <=> S-Adenosyl-L-homocysteine + Methyl gibberellin A4 (R10450, EC 2.1.1.276)

Pathways:
Diterpenoid biosynthesis (map00904)
Metabolic pathways (map01100)
Biosynthesis of secondary metabolites (map01110)
Plant hormone signal transduction (map04075)

Modules:
Gibberellin A4/A1 biosynthesis, plants, GA12/GA53 => GA4/GA1 (M00928)
Gibberellin A1 biosynthesis, GGPP => GA1 (M00929)

Classification:
Lipids > PR  Prenol lipids > PR01 Isoprenoids > PR0104 C20 isoprenoids (diterpenes) > PR010417 Gibberellins
Phytochemical compounds > Terpenoids > Diterpenoids (C20) > Gibberellins
Secondary metabolites in pathway maps [br08011.html] > Biosynthetic pathways and modules of secondary metabolites

Cross-references:
CAS: 468-44-0
PubChem: 14026
LIPIDMAPS: LMPR0104170021
KNApSAcK: C00000004
PDB-CCD: GA4[PDBj]
NIKKAJI: J4.736H
